PDC6 (SGD:S000003319)
GO-CAM causal activity model. Organism: Saccharomyces cerevisiae S288C.

Annotated activities:
- PDC6 acts in obsolete aromatic amino acid family catabolic process to alcohol via Ehrlich pathway [PMID 12499363]
- PDC6 acts in L-tryptophan catabolic process [PMID 12499363]
- PDC6 acts in L-phenylalanine catabolic process [PMID 12499363]
- PDC6 acts in ethanol metabolic process [PMID 1744053]
- PDC6 has pyruvate decarboxylase activity [PMID 23423327]
Other statements:
- PDC6 (located in cytoplasm) [PMID 14562095]